Pathway: L-proline biosynthesis
Organism: Clostridium perfringens (strain ATCC 13124 / DSM 756 / JCM 1290 / NCIMB 6125 / NCTC 8237 / Type A)

Class: Amino-acid biosynthesis

Sub-pathway: L-glutamate 5-semialdehyde from L-glutamate
Step 2 of 2: Gamma-glutamyl phosphate reductase, gene proA (CPF_2903), UniProt Q0TM73, EC 1.2.1.41
  L-glutamate 5-semialdehyde + phosphate + NADP(+) = L-glutamyl 5-phosphate + NADPH + H(+) [RHEA:19541]
  Location: Cytoplasm
  Function: Catalyzes the NADPH-dependent reduction of L-glutamate 5-phosphate into L-glutamate 5-semialdehyde and phosphate. The product spontaneously undergoes cyclization to form 1-pyrroline-5-carboxylate.
  Evidence for the pathway: by sequence model
